Pathway figure: Biological effects of negative air ions on human health and integrated multiomics to identify biomarkers: a literature review
Paper: Biological effects of negative air ions on human health and integrated multiomics to identify biomarkers: a literature review. Sha Xiao, et al. Environ Sci Pollut Res Int. 2023 May 12 ;30(27):69824-69836. PMC10175061, F3

Caption: Schematic overview of the metabolic pathway associated with NAIs. Red: NAIs-related ones; green: common ones related to both NAIs and PM; blue: common ones related to both NAIs and HRV (this figure is part of Fig. in the published paper by Liu S et al. and is used with permission.)
